Type: synthetic organic

Targets:
mechanistic target of rapamycin kinase [MTOR] (inhibitor, inhibition; pIC50 5.0; human)
phosphatidylinositol-4,5-bisphosphate 3-kinase catalytic subunit alpha [PIK3CA] (inhibitor, inhibition, selective; pIC50 7.0; human)
phosphatidylinositol-4,5-bisphosphate 3-kinase catalytic subunit beta [PIK3CB] (inhibitor, inhibition; pIC50 5.0; human)
phosphatidylinositol-4,5-bisphosphate 3-kinase catalytic subunit delta [PIK3CD] (inhibitor, inhibition; pIC50 5.0; human)
phosphatidylinositol-4,5-bisphosphate 3-kinase catalytic subunit gamma [PIK3CG] (inhibitor, inhibition; pIC50 5.0; human)

Ligand: serabelisib